HTR4 (5-hydroxytryptamine (serotonin) receptor 4)
Signalling relations curated in SPIKE. Organism: Homo sapiens.

Member of: Rhodopsin-alpha (family)
Interacts with: ADRB2 [PMID 15896782]; HTR4 (IP) [PMID 15896782]; HTR4 (IP) [PMID 15896782]